Organism: Homo sapiens

Regulation collected from pathway and interaction resources:
AR (Androgen receptor) regulates transcription of [this gene product] [HTRIdb; PMID 20610535]
FOXP3 (Forkhead box protein P3) regulates transcription of [this gene product] [HTRIdb; PMID 20554955]

Intercellular roles and location: ecm, intracellular

Target: BIVM
Identifier: Q86UB2
Protein name: Basic immunoglobulin-like variable motif-containing protein